Pathway: UMP biosynthesis via de novo pathway
Organism: Helicobacter hepaticus (strain ATCC 51449 / 3B1)

Class: Pyrimidine metabolism

Sub-pathway: (S)-dihydroorotate from bicarbonate
Step 1 of 3: Carbamoyl phosphate synthase small chain, gene carA (HH_0888), UniProt Q7VHS5, EC 6.3.5.5
  hydrogencarbonate + L-glutamine + 2 ATP + H2O = carbamoyl phosphate + L-glutamate + 2 ADP + phosphate + 2 H(+) [RHEA:18633]
  L-glutamine + H2O = L-glutamate + NH4(+) [RHEA:15889]
  Function: Small subunit of the glutamine-dependent carbamoyl phosphate synthetase (CPSase). CPSase catalyzes the formation of carbamoyl phosphate from the ammonia moiety of glutamine, carbonate, and phosphate donated by ATP, constituting the first step of 2 biosynthetic pathways, one leading to arginine and/or urea and the other to pyrimidine nucleotides. The small subunit (glutamine amidotransferase) binds and cleaves glutamine to supply the large subunit with the substrate ammonia.
  Evidence for the pathway: by sequence model
Step 2 of 3: Aspartate carbamoyltransferase catalytic subunit, gene pyrB (HH_0521), UniProt Q7VIT3, EC 2.1.3.2
  carbamoyl phosphate + L-aspartate = N-carbamoyl-L-aspartate + phosphate + H(+) [RHEA:20013]
  Evidence for the pathway: by sequence model
Step 3 of 3: Dihydroorotase, gene pyrC (HH_0614), UniProt Q7VIJ1, EC 3.5.2.3
  (S)-dihydroorotate + H2O = N-carbamoyl-L-aspartate + H(+) [RHEA:24296]
  Cofactors: Zn(2+)
  Evidence for the pathway: by sequence model
